EC 2.4.1.128: scopoletin glucosyltransferase (BRENDA)
Reaction: UDP-glucose + scopoletin = UDP + scopolin
Class: Transferases > Glycosyltransferases > Hexosyltransferases
Synonyms: 71C1, 71C3, glucosyltransferase, uridine diphosphoglucose-scopoletin, scopoletin UGT, SGTase, TOGT, UDP-glucose:phenylpropanoid glucosyltransferase, UDP-glucose:scopoletin glucosyltransferase, UDPglucose:scopoletin O-beta-D-glucosyltransferase
KEGG pathways: Biosynthesis of secondary metabolites
MetaCyc pathways: superpathway of scopolin and esculin biosynthesis

Protein:
- Duboisia myoporoides, Nicotiana tabacum, Catharanthus roseus, Nicotiana benthamiana [Betry 1995, Taguchi 2000, Matros 2004, Piovan 2010, Sun 2019]
- Bright Yellow; Nicotiana tabacum [Hino 1982]
- cv. Samsun NN; Nicotiana tabacum [Gachon 2004]
- UGT71C1 (O82381), UGT71C3 (Q9LML7); Arabidopsis thaliana [Weis 2008]

Natural substrates and products:
- UGT73A25 appears to promote the formation of flavonoid rutinosides and a kaempferol diglucoside, while UGT73A24 does not; Nicotiana benthamiana [Sun 2019]
- UDP-glucose + kaempferol -> UDP + ? (best substrate); Nicotiana benthamiana [Sun 2019]
- UDP-glucose + kaempferol -> UDP + kaempferol 3,7-diglucoside; Nicotiana benthamiana [Sun 2019]
- UDP-glucose + N-trans-feruloyl tyramine -> UDP + ?; Nicotiana benthamiana [Sun 2019]
- UDP-glucose + scopoletin -> UDP + scopolin; Arabidopsis thaliana, Nicotiana benthamiana [Weis 2008, Sun 2019]
- UDP-glucose + scopoletin -> UDP + scopolin (pathogen-inducible enzyme. Over-expression leads to precocious lesion formation during the hypersensitive response to tobacco mosaic virus but does not affect virus resistance); Nicotiana tabacum [Gachon 2004]
- UDP-glucose + scopoletin -> UDP + scopolin (transgenic plants over-expressing the salicylate- and pathogen-inducible glucosyltransferase. Activity of TOGT and the subsequent accumulation of glucosylated coumarins represent an important step in the cascade of events resulting in confinement of viral pathogens); Nicotiana tabacum [Matros 2004]

Substrates and products:
- broad substrate specificity of NbUGT73A25, detailed overview. Enzymes UGT73A24 and UGT73A25 show the highest activity towards kaempferol; Nicotiana benthamiana [Sun 2019]
- the enzyme shows activity towards a number of coumarins including umbelliferone, scopoletin, isoscopoletin and esculetin, and flavonoids including a flavone, a flavanone and chalcones. No activity is detected with compounds characterized by a single aromatic ring, i.e. simple and acidic phenols; Catharanthus roseus [Piovan 2010]
- UDP-glucose + carvacrol -> UDP + carvacrol; Nicotiana benthamiana [Sun 2019]
- UDP-glucose + kaempferol -> UDP + kaempferol 3,7-diglucoside (best substrate); Nicotiana benthamiana [Sun 2019]
- UDP-glucose + N-4-trans-coumaroyl tyramine -> UDP + ?; Nicotiana benthamiana [Sun 2019]
- UDP-glucose + N-caffeoyl-O-methyl tyramine -> UDP + ?; Nicotiana benthamiana [Sun 2019]
- UDP-glucose + quercetin -> UDP + ?; Nicotiana benthamiana [Sun 2019]
- UDP-glucose + scopoletin -> UDP + scopolin; Nicotiana tabacum, Duboisia myoporoides, Catharanthus roseus [Hino 1982, Betry 1995, Matros 2004, Gachon 2004, Piovan 2010]

Metals and ions:
- not affected by Mg2+ and Ca2+; Catharanthus roseus [Piovan 2010]
- Na+ (the addition of Na+ to buffered standard assays at concentration 1 and 10 mM has a stimulating effect on the glucosylation of scopoletin to 110% and 128%, respectively); Catharanthus roseus [Piovan 2010]

Activators (+):
- 2,4-Dichlorophenoxyacetic acid (0.005 mM, 10fold activation); Nicotiana tabacum [Hino 1982]

Inhibitors (-):
- Cu2+ (51.5% residual activity at 1 mM, 12% residual activity at 10 mM); Catharanthus roseus [Piovan 2010]
- Mn2+ (40.9% residual activity at 1 mM, complete inhibition at 10 mM); Catharanthus roseus [Piovan 2010]
- Zn2+ (27.1% residual activity at 1 mM, complete inhibition at 10 mM); Catharanthus roseus [Piovan 2010]

KM:
- Michaelis-Menten kinetics; Nicotiana benthamiana [Sun 2019]
- 0.0022 mM for kaempferol (recombinant enzyme, pH 7.5, 30°C); Nicotiana benthamiana [Sun 2019]
- 0.0035 mM for quercetin (recombinant enzyme, pH 7.5, 30°C); Nicotiana benthamiana [Sun 2019]
- 0.0043 mM for quercetin (recombinant enzyme, pH 7.5, 30°C); Nicotiana benthamiana [Sun 2019]
- 0.0152 mM for scopoletin (wild type, 50 mM Tris-HCl, pH 7.0, 14 mM 2-mercaptoethanol, 30°C); Arabidopsis thaliana [Weis 2008]
- 0.0187 mM for kaempferol (recombinant enzyme, pH 7.5, 30°C); Nicotiana benthamiana [Sun 2019]
- 0.03897 mM for scopoletin (71C1/71C3 chimera including N-terminus of 71C1 (position 1-261) and C-terminus of 71C3 (position 256-476), 50 mM Tris-HCl, pH 7.0, 14 mM 2-mercaptoethanol, 30°C); Arabidopsis thaliana [Weis 2008]
- 0.04955 mM for scopoletin (71C1/71C3 chimera including N-terminus of 71C1 (position 1-261) and C-terminus of 71C3 (position 256-476), 50 mM Tris-HCl, pH 7.0, 14 mM 2-mercaptoethanol, 30°C); Arabidopsis thaliana [Weis 2008]
- 0.05183 mM for scopoletin (wild type, 50 mM Tris-HCl, pH 7.0, 14 mM 2-mercaptoethanol, 30°C); Arabidopsis thaliana [Weis 2008]
- 0.06045 mM for scopoletin (71C1 double mutant, 50 mM Tris-HCl, pH 7.0, 14 mM 2-mercaptoethanol, 30°C); Arabidopsis thaliana [Weis 2008]
- 0.1103 mM for N-4-trans-coumaroyl tyramine (recombinant enzyme, pH 7.5, 30°C); Nicotiana benthamiana [Sun 2019]
- 0.112 mM for scopoletin (at 37°C, pH not specified in the publication); Catharanthus roseus [Piovan 2010]
- 0.1505 mM for N-caffeoyl-O-methyl tyramine (recombinant enzyme, pH 7.5, 30°C); Nicotiana benthamiana [Sun 2019]
- 0.1592 mM for N-caffeoyl-O-methyl tyramine (recombinant enzyme, pH 7.5, 30°C); Nicotiana benthamiana [Sun 2019]
- 0.2772 mM for UDP-glucose (wild type, 50 mM Tris-HCl, pH 7.0, 14 mM 2-mercaptoethanol, 30°C); Arabidopsis thaliana [Weis 2008]
- 0.2826 mM for N-4-trans-coumaroyl tyramine (recombinant enzyme, pH 7.5, 30°C); Nicotiana benthamiana [Sun 2019]
- 0.2826 mM for UDP-glucose (71C1/71C3 chimera including N-terminus of 71C1 (position 1-261) and C-terminus of 71C3 (position 256-476), 50 mM Tris-HCl, pH 7.0, 14 mM 2-mercaptoethanol, 30°C); Arabidopsis thaliana [Weis 2008]
- 0.3245 mM for scopoletin (recombinant enzyme, pH 7.5, 30°C); Nicotiana benthamiana [Sun 2019]
- 0.8363 mM for UDP-glucose (wild type, 50 mM Tris-HCl, pH 7.0, 14 mM 2-mercaptoethanol, 30°C); Arabidopsis thaliana [Weis 2008]
- 0.8818 mM for carvacrol (recombinant enzyme, pH 7.5, 30°C); Nicotiana benthamiana [Sun 2019]
- 0.9123 mM for scopoletin (recombinant enzyme, pH 7.5, 30°C); Nicotiana benthamiana [Sun 2019]
- 1 mM for UDP-glucose (at 37°C, pH not specified in the publication); Catharanthus roseus [Piovan 2010]
- 1.065 mM for UDP-glucose (71C1 double mutant, 50 mM Tris-HCl, pH 7.0, 14 mM 2-mercaptoethanol, 30°C); Arabidopsis thaliana [Weis 2008]
- 1.2721 mM for carvacrol (recombinant enzyme, pH 7.5, 30°C); Nicotiana benthamiana [Sun 2019]
- 1.4732 mM for N-trans-feruloyl tyramine (recombinant enzyme, pH 7.5, 30°C); Nicotiana benthamiana [Sun 2019]
- 3.0307 mM for N-trans-feruloyl tyramine (recombinant enzyme, pH 7.5, 30°C); Nicotiana benthamiana [Sun 2019]

kcat:
- 0.01 s-1 for N-4-trans-coumaroyl tyramine (recombinant enzyme, pH 7.5, 30°C); Nicotiana benthamiana [Sun 2019]
- 0.06 s-1 for N-caffeoyl-O-methyl tyramine (recombinant enzyme, pH 7.5, 30°C); Nicotiana benthamiana [Sun 2019]
- 0.06 s-1 for N-trans-feruloyl tyramine (recombinant enzyme, pH 7.5, 30°C); Nicotiana benthamiana [Sun 2019]
- 0.06 s-1 for scopoletin (wild type, 50 mM Tris-HCl, pH 7.0, 14 mM 2-mercaptoethanol, 30°C); Arabidopsis thaliana [Weis 2008]
- 0.07 s-1 for N-caffeoyl-O-methyl tyramine (recombinant enzyme, pH 7.5, 30°C); Nicotiana benthamiana [Sun 2019]
- 0.264 s-1 for quercetin (recombinant enzyme, pH 7.5, 30°C); Nicotiana benthamiana [Sun 2019]
- 0.341 s-1 for kaempferol (recombinant enzyme, pH 7.5, 30°C); Nicotiana benthamiana [Sun 2019]
- 0.589 s-1 for kaempferol (recombinant enzyme, pH 7.5, 30°C); Nicotiana benthamiana [Sun 2019]
- 0.65 s-1 for quercetin (recombinant enzyme, pH 7.5, 30°C); Nicotiana benthamiana [Sun 2019]
- 0.766 s-1 for scopoletin (recombinant enzyme, pH 7.5, 30°C); Nicotiana benthamiana [Sun 2019]
- 0.811 s-1 for carvacrol (recombinant enzyme, pH 7.5, 30°C); Nicotiana benthamiana [Sun 2019]
- 0.916 s-1 for scopoletin (recombinant enzyme, pH 7.5, 30°C); Nicotiana benthamiana [Sun 2019]
- 0.967 s-1 for carvacrol (recombinant enzyme, pH 7.5, 30°C); Nicotiana benthamiana [Sun 2019]
- 1.11 s-1 for scopoletin (71C1/71C3 chimera including N-terminus of 71C1 (position 1-261) and C-terminus of 71C3 (position 256-476), 50 mM Tris-HCl, pH 7.0, 14 mM 2-mercaptoethanol, 30°C); Arabidopsis thaliana [Weis 2008]
- 10.07 s-1 for scopoletin (71C1 double mutant, 50 mM Tris-HCl, pH 7.0, 14 mM 2-mercaptoethanol, 30°C); Arabidopsis thaliana [Weis 2008]
- 10.92 s-1 for scopoletin (wild type, 50 mM Tris-HCl, pH 7.0, 14 mM 2-mercaptoethanol, 30°C); Arabidopsis thaliana [Weis 2008]

kcat/KM:
- 0.02 mM-1 s-1 for N-trans-feruloyl tyramine (recombinant enzyme, pH 7.5, 30°C); Nicotiana benthamiana [Sun 2019]
- 0.035 mM-1 s-1 for N-4-trans-coumaroyl tyramine (recombinant enzyme, pH 7.5, 30°C); Nicotiana benthamiana [Sun 2019]
- 0.041 mM-1 s-1 for N-trans-feruloyl tyramine (recombinant enzyme, pH 7.5, 30°C); Nicotiana benthamiana [Sun 2019]
- 0.09 mM-1 s-1 for N-4-trans-coumaroyl tyramine (recombinant enzyme, pH 7.5, 30°C); Nicotiana benthamiana [Sun 2019]
- 0.21 mM-1 s-1 for UDP-glucose (wild type, 50 mM Tris-HCl, pH 7.0, 14 mM 2-mercaptoethanol, 30°C); Arabidopsis thaliana [Weis 2008]
- 0.4 mM-1 s-1 for N-caffeoyl-O-methyl tyramine (recombinant enzyme, pH 7.5, 30°C); Nicotiana benthamiana [Sun 2019]
- 0.44 mM-1 s-1 for N-caffeoyl-O-methyl tyramine (recombinant enzyme, pH 7.5, 30°C); Nicotiana benthamiana [Sun 2019]
- 0.76 mM-1 s-1 for carvacrol (recombinant enzyme, pH 7.5, 30°C); Nicotiana benthamiana [Sun 2019]
- 0.84 mM-1 s-1 for scopoletin (recombinant enzyme, pH 7.5, 30°C); Nicotiana benthamiana [Sun 2019]
- 0.92 mM-1 s-1 for carvacrol (recombinant enzyme, pH 7.5, 30°C); Nicotiana benthamiana [Sun 2019]
- 1.21 mM-1 s-1 for scopoletin (wild type, 50 mM Tris-HCl, pH 7.0, 14 mM 2-mercaptoethanol, 30°C); Arabidopsis thaliana [Weis 2008]
- 13.05 mM-1 s-1 for UDP-glucose (wild type); Arabidopsis thaliana [Weis 2008]
- 155 mM-1 s-1 for kaempferol (recombinant enzyme, pH 7.5, 30°C); Nicotiana benthamiana [Sun 2019]
- 166.6 mM-1 s-1 for scopoletin (71C1 double mutant); Arabidopsis thaliana [Weis 2008]
- 185.71 mM-1 s-1 for quercetin (recombinant enzyme, pH 7.5, 30°C); Nicotiana benthamiana [Sun 2019]
- 2.82 mM-1 s-1 for scopoletin (recombinant enzyme, pH 7.5, 30°C); Nicotiana benthamiana [Sun 2019]
- 210.7 mM-1 s-1 for scopoletin (wild type); Arabidopsis thaliana [Weis 2008]
- 28.48 mM-1 s-1 for scopoletin (71C1/71C3 chimera including N-terminus of 71C1 (position 1-261) and C-terminus of 71C3 (position 256-476)); Arabidopsis thaliana [Weis 2008]
- 28.48 mM-1 s-1 for scopoletin (71C1/71C3 chimera including N-terminus of 71C1 (position 1-261) and C-terminus of 71C3 (position 256-476), 50 mM Tris-HCl, pH 7.0, 14 mM 2-mercaptoethanol, 30°C); Arabidopsis thaliana [Weis 2008]
- 3.92 mM-1 s-1 for UDP-glucose (71C1/71C3 chimera including N-terminus of 71C1 (position 1-261) and C-terminus of 71C3 (position 256-476)); Arabidopsis thaliana [Weis 2008]
- 3.92 mM-1 s-1 for UDP-glucose (71C1/71C3 chimera including N-terminus of 71C1 (position 1-261) and C-terminus of 71C3 (position 256-476), 50 mM Tris-HCl, pH 7.0, 14 mM 2-mercaptoethanol, 30°C); Arabidopsis thaliana [Weis 2008]
- 31.5 mM-1 s-1 for kaempferol (recombinant enzyme, pH 7.5, 30°C); Nicotiana benthamiana [Sun 2019]
- 61.4 mM-1 s-1 for quercetin (recombinant enzyme, pH 7.5, 30°C); Nicotiana benthamiana [Sun 2019]
- 9.45 mM-1 s-1 for UDP-glucose (71C1 double mutant); Arabidopsis thaliana [Weis 2008]

Specific activity:
- 0.00084 µmol/min/mg (activity in crude extracts); Duboisia myoporoides [Betry 1995]
- 0.0116 µmol/min/mg; Nicotiana tabacum [Hino 1982]
- 0.03 µmol/min/mg (71C3, 50 mM Tris-HCl, pH 7.0, 14 mM 2-mercaptoethanol, 30°C); Arabidopsis thaliana [Weis 2008]
- 0.114 µmol/min/mg (cells cultured in the presence of 0.005 mM 2,4-dichlorophenoxyacetic acid); Nicotiana tabacum [Hino 1982]
- 1.356 µmol/min/mg (71C1, 50 mM Tris-HCl, pH 7.0, 14 mM 2-mercaptoethanol, 30°C); Arabidopsis thaliana [Weis 2008]

Function:
- evolution (Nicotiana benthamiana enzymes UGT73A24 and UGT73A25 show 95% sequence identity); Nicotiana benthamiana [Sun 2019]
- metabolism (while in Nicotiana tabacum, TOGT (tobacco UGT) glucosylates scopoletin after treatment with salicylate, fungal elicitors and the tobacco mosaic virus, enzymes NbUGT73A24 and NbUGT73A25 produce glucosides of phytoalexin N-feruloyl tyramine, which may strengthen cell walls to prevent the intrusion of pathogens, and flavonols after agroinfiltration of the corresponding genes in Nicotiana benthamiana); Nicotiana benthamiana [Sun 2019]
- physiological function (NbUGT73A24 produces glucosides of phytoalexin N-feruloyl tyramine, which may strengthen cell walls to prevent the intrusion of pathogens, and flavonols after agroinfiltration of the corresponding genes in Nicotiana benthamiana); Nicotiana benthamiana [Sun 2019]
- physiological function (NbUGT73A25 produces glucosides of phytoalexin N-feruloyl tyramine, which may strengthen cell walls to prevent the intrusion of pathogens, and flavonols after agroinfiltration of the corresponding genes in Nicotiana benthamiana); Nicotiana benthamiana [Sun 2019]
- physiological function (glycosyltransferases of family 1 are capable of transferring sugar moieties from activated sugar donors to a wide range of small lipophilic acceptors leading to an increase in water solubility, improved chemical stability and altered biological activity of the sugar conjugates, in plants, family 1 glycosyltransferases play an important role in metabolic homeostasis, regulation of phytohormone activities and detoxification of xenobiotics such as herbicides and pesticides); Arabidopsis thaliana [Weis 2008]
- physiological function (glycosyltransferases of family 1 are capable of transferring sugar moieties from activated sugar donors to a wide range of small lipophilic acceptors leading to an increase in water solubility, improved chemical stability and altered biological activity of the sugar conjugates, in plants, family l glycosyltransferases play an important role in metabolic homeostasis, regulation of phytohormone activities and detoxification of xenobiotics such as herbicides and pesticides); Arabidopsis thaliana [Weis 2008]

Localisation:
- cytosol absent from isolated vacuoles, most probably located in the cytosol; Nicotiana tabacum [Taguchi 2000]

Source tissue:
- callus; Catharanthus roseus, Nicotiana benthamiana [Piovan 2010, Sun 2019]
- callus (cell culture); Nicotiana tabacum [Hino 1982]
- cell suspension culture; Duboisia myoporoides [Betry 1995]
- leaf; Nicotiana tabacum, Nicotiana benthamiana [Matros 2004, Sun 2019]
- root; Nicotiana tabacum, Nicotiana benthamiana [Matros 2004, Sun 2019]

Variants:
- overexpression of UGT73A24 and UGT73A25 leads to a significant reduction in the level of the pathogen-responsive metabolites, including phenylalanine and tryptophan although the latter are not substrates of the encoded enzymes; Nicotiana benthamiana [Sun 2019]
- D257E/S260L (by site-directed mutagenesis); Arabidopsis thaliana [Weis 2008]
- D262E/N265Q (by site-directed mutagenesis); Arabidopsis thaliana [Weis 2008]

Subunits:
- x * 51000, SDS-PAGE; Catharanthus roseus [Piovan 2010]

Molecular weight:
- 45000 Da (native PAGE); Nicotiana tabacum [Hino 1982]
- 51000 Da (x * 51000, SDS-PAGE); Catharanthus roseus [Piovan 2010]
- 80000 Da (by SDS-PAGE, approximate molecular weight of wild-type enzyme and mutants); Arabidopsis thaliana [Weis 2008]

pH optimum:
- 7.5 (assay at); Nicotiana tabacum, Nicotiana benthamiana [Hino 1982, Sun 2019]
- 7.5 (in Tris buffer); Catharanthus roseus [Piovan 2010]

Temperature optimum:
- 30 °C (assay at); Nicotiana tabacum, Arabidopsis thaliana, Nicotiana benthamiana [Hino 1982, Weis 2008, Sun 2019]
- 35 °C; Catharanthus roseus [Piovan 2010]

Cloning:
- DNA and amino acid sequence determination and analysis, recombinant overexpression of UGT73A24 in Nicotiana benthamiana leaves by agroinfiltration to identify the natural substrates; Nicotiana benthamiana [Sun 2019]
- DNA and amino acid sequence determination and analysis, recombinant overexpression of UGT73A25 in Nicotiana benthamiana leaves by agroinfiltration to identify the natural substrates; Nicotiana benthamiana [Sun 2019]
- expression in Escherichia coli, transgenic plants over-expressing the enzyme in leaves and in roots; Nicotiana tabacum [Matros 2004]
- generation of plants overexpressing the enzyme. Over-expression leads to precocious lesion formation during the hypersensitive response to tobacco mosaic virus but does not affect virus resistance; Nicotiana tabacum [Gachon 2004]
- recombinant and mutant glycosyltransferase 71C1 is expressed as fusion protein tagged with a 26 kDa GST protein at the N-terminus in Escherichia coli BL21, production of a chimeric mutant derived from 2 Arabidopsis glucosyltransferases, 71C1 and 71C3, the chimera contains the N-terminal domain of 71C1 and the C-terminal domain of 71C3; Arabidopsis thaliana [Weis 2008]
- recombinant and mutant glycosyltransferase 71C3 is expressed as fusion protein tagged with a 26 kDa GST protein at the N-terminus in Escherichia coli BL21, production of a chimeric mutant derived from 2 Arabidopsis glucosyltransferases, 71C1 and 71C3, the chimera contains the N-terminal domain of 71C1 and the C-terminal domain of 71C3; Arabidopsis thaliana [Weis 2008]

Purification:
- ammonium sulfate precipitation, phenyl-Sepharose column chromatographyand DEAE Sepharose column chromatography; Catharanthus roseus [Piovan 2010]
- ammonium sulfate, Sephadex G-100, DEAE-cellulose, hydroxyapatite; Nicotiana tabacum [Hino 1982]
- recombinant proteins are purified by affinity chromatography using GST-Sepharose 4B; Arabidopsis thaliana [Weis 2008]

Names used:
- 71C1; Arabidopsis thaliana [Weis 2008]
- 71C3; Arabidopsis thaliana [Weis 2008]
- N-feruloyltyramine glucosyltransferase; Nicotiana benthamiana [Sun 2019]
- NbUGT73A24; Nicotiana benthamiana [Sun 2019]
- NbUGT73A25; Nicotiana benthamiana [Sun 2019]
- scopoletin UGT; Nicotiana tabacum [Gachon 2004]
- TOGT; Nicotiana tabacum [Matros 2004]
- UDP-glucose:phenylpropanoid glucosyltransferase; Nicotiana tabacum [Matros 2004]
- UDPglucose:scopoletin O-beta-D-glucosyltransferase; Nicotiana tabacum [Gachon 2004]

References:
[Hino 1982] Hino, F.; Okazaki, M.; Miura, Y. Effect of 2,4-dichlorophenoxyacetic acid on glucosylation of scopoletin to scopolin in tobacco tissue culture (1982), Plant Physiol., 69, 810-813.
[Betry 1995] Betry, P.; Fliniaux, M.A.; Mackova, M.; Gillet, F.; Macek, T.; Jacquin-Dubreuil, A. Scopoletin-glucosyltransferase activity from Duboisia myoporoides; improvement of cultivation conditions and crude extract preparation procedure (1995), J. Plant Physiol., 146, 503-507.
[Taguchi 2000] Taguchi, G.; Fujikawa, S.; Yazawa, T.; Kodaira, R.; Hayashida, N.; Shimosaka, M.; Okazaki, M. Scopoletin uptake from culture medium and accumulation in the vacuoles after conversion to scopolin in 2,4-D-treated tobacco cells (2000), Plant Sci., 151, 153-161.
[Matros 2004] Matros, A.; Mock, H.P. Ectopic expression of a UDP-glucose:phenylpropanoid glucosyltransferase leads to increased resistance of transgenic tobacco plants against infection with Potato Virus Y (2004), Plant Cell Physiol., 45, 1185-1193.
[Gachon 2004] Gachon, C.; Baltz, R.; Saindrenan, P. Over-expression of a scopoletin glucosyltransferase in Nicotiana tabacum leads to precocious lesion formation during the hypersensitive response to tobacco mosaic virus but does not affect virus resistance (2004), Plant Mol. Biol., 54, 137-146.
[Weis 2008] Weis, M.; Lim, E.K.; Bruce, N.C.; Bowles, D.J. Engineering and kinetic characterisation of two glucosyltransferases from Arabidopsis thaliana (2008), Biochimie, 90, 830-834.
[Piovan 2010] Piovan, A.; Cozza, G.; Caniato, R.; Moro, S.; Filippini, R. A novel glucosyltransferase from Catharanthus roseus cell suspensions (2010), Process Biochem., 45, 655-659.
[Sun 2019] Sun, G.; Strebl, M.; Merz, M.; Blamberg, R.; Huang, F.C.; McGraphery, K.; Hoffmann, T.; Schwab, W. Glucosylation of the phytoalexin N-feruloyl tyramine modulates the levels of pathogen-responsive metabolites in Nicotiana benthamiana (2019), Plant J., 100, 20-37 .